Curated chemical-gene interactions, Comparative Toxicogenomics Database (part 7 of 9)
Organism: Rattus norvegicus

- [bisphenol A co-treated with bisphenol F co-treated with the compound] results in decreased expression of SPTBN4 mRNA (PMID 36041667)
- [bisphenol A co-treated with bisphenol F co-treated with the compound] results in decreased expression of SQSTM1 mRNA (PMID 36041667)
- [bisphenol A co-treated with bisphenol F co-treated with the compound] results in increased expression of SRA1 mRNA (PMID 36041667)
- [bisphenol A co-treated with bisphenol F co-treated with the compound] results in decreased expression of SRC mRNA (PMID 36041667)
- [bisphenol A co-treated with bisphenol F co-treated with the compound] results in increased expression of SRP19 mRNA (PMID 36041667)
- [bisphenol A co-treated with bisphenol F co-treated with the compound] results in increased expression of SRP9 mRNA (PMID 36041667)
- [bisphenol A co-treated with bisphenol F co-treated with the compound] results in decreased expression of SRRM3 mRNA (PMID 36041667)
- [bisphenol A co-treated with bisphenol F co-treated with the compound] results in increased expression of SRRT mRNA (PMID 36041667)
- [bisphenol A co-treated with bisphenol F co-treated with the compound] results in decreased expression of SRSF1 mRNA (PMID 36041667)
- [bisphenol A co-treated with bisphenol F co-treated with the compound] results in increased expression of SS18L2 mRNA (PMID 36041667)
- [bisphenol A co-treated with bisphenol F co-treated with the compound] results in decreased expression of SSB mRNA (PMID 36041667)
- [bisphenol A co-treated with bisphenol F co-treated with the compound] results in increased expression of SSBP2 mRNA (PMID 36041667)
- [bisphenol A co-treated with bisphenol F co-treated with the compound] results in decreased expression of SSBP4 mRNA (PMID 36041667)
- [bisphenol A co-treated with bisphenol F co-treated with the compound] results in decreased expression of SSMEM1 mRNA (PMID 36041667)
- [bisphenol A co-treated with bisphenol F co-treated with the compound] results in increased expression of SSNA1 mRNA (PMID 36041667)
- [bisphenol A co-treated with bisphenol F co-treated with the compound] results in increased expression of ST3GAL2 mRNA (PMID 36041667)
- [bisphenol A co-treated with bisphenol F co-treated with the compound] results in decreased expression of ST3GAL5 mRNA (PMID 36041667)
- [bisphenol A co-treated with bisphenol F co-treated with the compound] results in decreased expression of ST6GALNAC6 mRNA (PMID 36041667)
- [bisphenol A co-treated with bisphenol F co-treated with the compound] results in increased expression of ST8SIA5 mRNA (PMID 36041667)
- [bisphenol A co-treated with bisphenol F co-treated with the compound] results in decreased expression of STAMBP mRNA (PMID 36041667)
- [bisphenol A co-treated with bisphenol F co-treated with the compound] results in decreased expression of STARD10 mRNA (PMID 36041667)
- [bisphenol A co-treated with bisphenol F co-treated with the compound] results in increased expression of STAU2 mRNA (PMID 36041667)
- [bisphenol A co-treated with bisphenol F co-treated with the compound] results in decreased expression of STIL mRNA (PMID 36041667)
- [bisphenol A co-treated with bisphenol F co-treated with the compound] results in increased expression of STIMATE mRNA (PMID 36041667)
- [bisphenol A co-treated with bisphenol F co-treated with the compound] results in decreased expression of STK16 mRNA (PMID 36041667)
- [bisphenol A co-treated with bisphenol F co-treated with the compound] results in increased expression of STK25 mRNA (PMID 36041667)
- [bisphenol A co-treated with bisphenol F co-treated with the compound] results in decreased expression of STK32C mRNA (PMID 36041667)
- [bisphenol A co-treated with bisphenol F co-treated with the compound] results in decreased expression of STK38 mRNA (PMID 36041667)
- [bisphenol A co-treated with bisphenol F co-treated with the compound] results in decreased expression of STK40 mRNA (PMID 36041667)
- [bisphenol A co-treated with bisphenol F co-treated with the compound] results in increased expression of STMN3 mRNA (PMID 36041667)
- [bisphenol A co-treated with bisphenol F co-treated with the compound] results in decreased expression of STMN4 mRNA (PMID 36041667)
- [bisphenol A co-treated with bisphenol F co-treated with the compound] results in decreased expression of STOML1 mRNA (PMID 36041667)
- [bisphenol A co-treated with bisphenol F co-treated with the compound] results in increased expression of STUB1 mRNA (PMID 36041667)
- [bisphenol A co-treated with bisphenol F co-treated with the compound] results in increased expression of STX16 mRNA (PMID 36041667)
- [bisphenol A co-treated with bisphenol F co-treated with the compound] results in decreased expression of STX1B mRNA (PMID 36041667)
- [bisphenol A co-treated with bisphenol F co-treated with the compound] results in increased expression of STX4 mRNA (PMID 36041667)
- [bisphenol A co-treated with bisphenol F co-treated with the compound] results in increased expression of SUGP2 mRNA (PMID 36041667)
- [bisphenol A co-treated with bisphenol F co-treated with the compound] results in increased expression of SUMF1 mRNA (PMID 36041667)
- [bisphenol A co-treated with bisphenol F co-treated with the compound] results in decreased expression of SUMO2 mRNA (PMID 36041667)
- [bisphenol A co-treated with bisphenol F co-treated with the compound] results in increased expression of SUPT20H mRNA (PMID 36041667)
- [bisphenol A co-treated with bisphenol F co-treated with the compound] results in decreased expression of SUSD4 mRNA (PMID 36041667)
- [bisphenol A co-treated with bisphenol F co-treated with the compound] results in decreased expression of SUSD6 mRNA (PMID 36041667)
- [bisphenol A co-treated with bisphenol F co-treated with the compound] results in decreased expression of SVIP mRNA (PMID 36041667)
- [bisphenol A co-treated with bisphenol F co-treated with the compound] results in decreased expression of SVOP mRNA (PMID 36041667)
- [bisphenol A co-treated with bisphenol F co-treated with the compound] results in decreased expression of SWI5 mRNA (PMID 36041667)
- [bisphenol A co-treated with bisphenol F co-treated with the compound] results in increased expression of SYBU mRNA (PMID 36041667)
- [bisphenol A co-treated with bisphenol F co-treated with the compound] results in decreased expression of SYMPK mRNA (PMID 36041667)
- [bisphenol A co-treated with bisphenol F co-treated with the compound] results in increased expression of SYN2 mRNA (PMID 36041667)
- [bisphenol A co-treated with bisphenol F co-treated with the compound] results in decreased expression of SYNC mRNA (PMID 36041667)
- [bisphenol A co-treated with bisphenol F co-treated with the compound] results in increased expression of SYT11 mRNA (PMID 36041667)
- [bisphenol A co-treated with bisphenol F co-treated with the compound] results in decreased expression of SZRD1 mRNA (PMID 36041667)
- [bisphenol A co-treated with bisphenol F co-treated with the compound] results in decreased expression of TACC1 mRNA (PMID 36041667)
- [bisphenol A co-treated with bisphenol F co-treated with the compound] results in decreased expression of TAF8 mRNA (PMID 36041667)
- [bisphenol A co-treated with bisphenol F co-treated with the compound] results in decreased expression of TAP1 mRNA (PMID 36041667)
- [bisphenol A co-treated with bisphenol F co-treated with the compound] results in decreased expression of TAPBP mRNA (PMID 36041667)
- [bisphenol A co-treated with bisphenol F co-treated with the compound] results in increased expression of TBCE mRNA (PMID 36041667)
- [bisphenol A co-treated with bisphenol F co-treated with the compound] results in increased expression of TCEAL5 mRNA (PMID 36041667)
- [bisphenol A co-treated with bisphenol F co-treated with the compound] results in increased expression of TCP1 mRNA (PMID 36041667)
- [bisphenol A co-treated with bisphenol F co-treated with the compound] results in decreased expression of TDRD15 mRNA (PMID 36041667)
- [bisphenol A co-treated with bisphenol F co-treated with the compound] results in increased expression of TECR mRNA (PMID 36041667)
- [bisphenol A co-treated with bisphenol F co-treated with the compound] results in decreased expression of TEDC2 mRNA (PMID 36041667)
- [bisphenol A co-treated with bisphenol F co-treated with the compound] results in decreased expression of TEN1 mRNA (PMID 36041667)
- [bisphenol A co-treated with bisphenol F co-treated with the compound] results in decreased expression of TENM4 mRNA (PMID 36041667)
- [bisphenol A co-treated with bisphenol F co-treated with the compound] results in increased expression of TEPSIN mRNA (PMID 36041667)
- [bisphenol A co-treated with bisphenol F co-treated with the compound] results in increased expression of TESC mRNA (PMID 36041667)
- [bisphenol A co-treated with bisphenol F co-treated with the compound] results in decreased expression of TEX10 mRNA (PMID 36041667)
- [bisphenol A co-treated with bisphenol F co-treated with the compound] results in increased expression of TF mRNA (PMID 36041667)
- [bisphenol A co-treated with bisphenol F co-treated with the compound] results in decreased expression of TFPT mRNA (PMID 36041667)
- [bisphenol A co-treated with bisphenol F co-treated with the compound] results in increased expression of THEM6 mRNA (PMID 36041667)
- [bisphenol A co-treated with bisphenol F co-treated with the compound] results in decreased expression of THOP1 mRNA (PMID 36041667)
- [bisphenol A co-treated with bisphenol F co-treated with the compound] results in decreased expression of THRB mRNA (PMID 36041667)
- [bisphenol A co-treated with bisphenol F co-treated with the compound] results in increased expression of THTPA mRNA (PMID 36041667)
- [bisphenol A co-treated with bisphenol F co-treated with the compound] results in increased expression of THY1 mRNA (PMID 36041667)
- [bisphenol A co-treated with bisphenol F co-treated with the compound] results in increased expression of TIAM2 mRNA (PMID 36041667)
- [bisphenol A co-treated with bisphenol F co-treated with the compound] results in increased expression of TIMM10 mRNA (PMID 36041667)
- [bisphenol A co-treated with bisphenol F co-treated with the compound] results in increased expression of TIMM23 mRNA (PMID 36041667)
- [bisphenol A co-treated with bisphenol F co-treated with the compound] results in decreased expression of TIMM9 mRNA (PMID 36041667)
- [bisphenol A co-treated with bisphenol F co-treated with the compound] results in decreased expression of TKT mRNA (PMID 36041667)
- [bisphenol A co-treated with bisphenol F co-treated with the compound] results in decreased expression of TLCD2 mRNA (PMID 36041667)
- [bisphenol A co-treated with bisphenol F co-treated with the compound] results in decreased expression of TLCD3B mRNA (PMID 36041667)
- [bisphenol A co-treated with bisphenol F co-treated with the compound] results in increased expression of TM2D3 mRNA (PMID 36041667)
- [bisphenol A co-treated with bisphenol F co-treated with the compound] results in decreased expression of TM4SF19 mRNA (PMID 36041667)
- [bisphenol A co-treated with bisphenol F co-treated with the compound] results in decreased expression of TM7SF2 mRNA (PMID 36041667)
- [bisphenol A co-treated with bisphenol F co-treated with the compound] results in increased expression of TMBIM6 mRNA (PMID 36041667)
- [bisphenol A co-treated with bisphenol F co-treated with the compound] results in decreased expression of TMC5 mRNA (PMID 36041667)
- [bisphenol A co-treated with bisphenol F co-treated with the compound] results in increased expression of TMED3 mRNA (PMID 36041667)
- [bisphenol A co-treated with bisphenol F co-treated with the compound] results in decreased expression of TMED9 mRNA (PMID 36041667)
- [bisphenol A co-treated with bisphenol F co-treated with the compound] results in increased expression of TMEM108 mRNA (PMID 36041667)
- [bisphenol A co-treated with bisphenol F co-treated with the compound] results in decreased expression of TMEM120A mRNA (PMID 36041667)
- [bisphenol A co-treated with bisphenol F co-treated with the compound] results in increased expression of TMEM129 mRNA (PMID 36041667)
- [bisphenol A co-treated with bisphenol F co-treated with the compound] results in decreased expression of TMEM143 mRNA (PMID 36041667)
- [bisphenol A co-treated with bisphenol F co-treated with the compound] results in decreased expression of TMEM145 mRNA (PMID 36041667)
- [bisphenol A co-treated with bisphenol F co-treated with the compound] results in decreased expression of TMEM14A mRNA (PMID 36041667)
- [bisphenol A co-treated with bisphenol F co-treated with the compound] results in decreased expression of TMEM150B mRNA (PMID 36041667)
- [bisphenol A co-treated with bisphenol F co-treated with the compound] results in decreased expression of TMEM151A mRNA (PMID 36041667)
- [bisphenol A co-treated with bisphenol F co-treated with the compound] results in decreased expression of TMEM160 mRNA (PMID 36041667)
- [bisphenol A co-treated with bisphenol F co-treated with the compound] results in increased expression of TMEM163 mRNA (PMID 36041667)
- [bisphenol A co-treated with bisphenol F co-treated with the compound] results in increased expression of TMEM176B mRNA (PMID 36041667)
- [bisphenol A co-treated with bisphenol F co-treated with the compound] results in decreased expression of TMEM183A mRNA (PMID 36041667)
- [bisphenol A co-treated with bisphenol F co-treated with the compound] results in increased expression of TMEM218 mRNA (PMID 36041667)
- [bisphenol A co-treated with bisphenol F co-treated with the compound] results in increased expression of TMEM242 mRNA (PMID 36041667)
- [bisphenol A co-treated with bisphenol F co-treated with the compound] results in decreased expression of TMEM243 mRNA (PMID 36041667)
- [bisphenol A co-treated with bisphenol F co-treated with the compound] results in decreased expression of TMEM25 mRNA (PMID 36041667)
- [bisphenol A co-treated with bisphenol F co-treated with the compound] results in decreased expression of TMEM256 mRNA (PMID 36041667)
- [bisphenol A co-treated with bisphenol F co-treated with the compound] results in decreased expression of TMEM259 mRNA (PMID 36041667)
- [bisphenol A co-treated with bisphenol F co-treated with the compound] results in increased expression of TMEM260 mRNA (PMID 36041667)
- [bisphenol A co-treated with bisphenol F co-treated with the compound] results in decreased expression of TMEM269 mRNA (PMID 36041667)
- [bisphenol A co-treated with bisphenol F co-treated with the compound] results in decreased expression of TMEM30A mRNA (PMID 36041667)
- [bisphenol A co-treated with bisphenol F co-treated with the compound] results in decreased expression of TMEM35A mRNA (PMID 36041667)
- [bisphenol A co-treated with bisphenol F co-treated with the compound] results in increased expression of TMEM44 mRNA (PMID 36041667)
- [bisphenol A co-treated with bisphenol F co-treated with the compound] results in increased expression of TMEM50B mRNA (PMID 36041667)
- [bisphenol A co-treated with bisphenol F co-treated with the compound] results in decreased expression of TMEM63C mRNA (PMID 36041667)
- [bisphenol A co-treated with bisphenol F co-treated with the compound] results in decreased expression of TMEM70 mRNA (PMID 36041667)
- [bisphenol A co-treated with bisphenol F co-treated with the compound] results in decreased expression of TMEM87A mRNA (PMID 36041667)
- [bisphenol A co-treated with bisphenol F co-treated with the compound] results in increased expression of TMEM98 mRNA (PMID 36041667)
- [bisphenol A co-treated with bisphenol F co-treated with the compound] results in decreased expression of TMUB1 mRNA (PMID 36041667)
- [the compound co-treated with diethyl phthalate] results in increased expression of TNF mRNA (PMID 35900689)
- morin inhibits the reaction [[the compound co-treated with diethyl phthalate] results in increased expression of TNF mRNA] (PMID 35900689)
- [bisphenol A co-treated with bisphenol F co-treated with the compound] results in decreased expression of TNFRSF21 mRNA (PMID 36041667)
- [bisphenol A co-treated with bisphenol F co-treated with the compound] results in decreased expression of TNFRSF26 mRNA (PMID 36041667)
- [bisphenol A co-treated with bisphenol F co-treated with the compound] results in decreased expression of TNK2 mRNA (PMID 36041667)
- [bisphenol A co-treated with bisphenol F co-treated with the compound] results in decreased expression of TNPO3 mRNA (PMID 36041667)
- [bisphenol A co-treated with bisphenol F co-treated with the compound] results in increased expression of TNS3 mRNA (PMID 36041667)
- [bisphenol A co-treated with bisphenol F co-treated with the compound] results in decreased expression of TOLLIP mRNA (PMID 36041667)
- [bisphenol A co-treated with bisphenol F co-treated with the compound] results in decreased expression of TOP3B mRNA (PMID 36041667)
- [bisphenol A co-treated with bisphenol F co-treated with the compound] results in increased expression of TOR2A mRNA (PMID 36041667)
- [bisphenol A co-treated with bisphenol F co-treated with the compound] results in decreased expression of TOX2 mRNA (PMID 36041667)
- [bisphenol B co-treated with bisphenol F co-treated with the compound co-treated with NG-Nitroarginine Methyl Ester] results in increased expression of TP53 mRNA (PMID 39577800)
- [bisphenol B co-treated with bisphenol F co-treated with the compound] results in increased expression of TP53 mRNA (PMID 39577800)
- thymoquinone inhibits the reaction [[bisphenol B co-treated with bisphenol F co-treated with the compound co-treated with NG-Nitroarginine Methyl Ester] results in increased expression of TP53 mRNA] (PMID 39577800)
- thymoquinone inhibits the reaction [[bisphenol B co-treated with bisphenol F co-treated with the compound] results in increased expression of TP53 mRNA] (PMID 39577800)
- [bisphenol A co-treated with bisphenol F co-treated with the compound] results in decreased expression of TP53INP2 mRNA (PMID 36041667)
- [bisphenol A co-treated with bisphenol F co-treated with the compound] results in decreased expression of TPI1 mRNA (PMID 36041667)
- [bisphenol A co-treated with bisphenol F co-treated with the compound] results in decreased expression of TPSG1 mRNA (PMID 36041667)
- [bisphenol A co-treated with bisphenol F co-treated with the compound] results in increased expression of TRA2B mRNA (PMID 36041667)
- [bisphenol A co-treated with bisphenol F co-treated with the compound] results in decreased expression of TRAF4 mRNA (PMID 36041667)
- [bisphenol A co-treated with bisphenol F co-treated with the compound] results in increased expression of TRAFD1 mRNA (PMID 36041667)
- [bisphenol A co-treated with bisphenol F co-treated with the compound] results in decreased expression of TRAPPC14 mRNA (PMID 36041667)
- [bisphenol A co-treated with bisphenol F co-treated with the compound] results in decreased expression of TRAPPC3 mRNA (PMID 36041667)
- [bisphenol A co-treated with bisphenol F co-treated with the compound] results in increased expression of TRIM11 mRNA (PMID 36041667)
- [bisphenol A co-treated with bisphenol F co-treated with the compound] results in increased expression of TRIM17 mRNA (PMID 36041667)
- [bisphenol A co-treated with bisphenol F co-treated with the compound] results in increased expression of TRIM28 mRNA (PMID 36041667)
- [bisphenol A co-treated with bisphenol F co-treated with the compound] results in decreased expression of TRIM44 mRNA (PMID 36041667)
- [bisphenol A co-treated with bisphenol F co-treated with the compound] results in decreased expression of TRIM8 mRNA (PMID 36041667)
- [bisphenol A co-treated with bisphenol F co-treated with the compound] results in increased expression of TRIO mRNA (PMID 36041667)
- [bisphenol A co-treated with bisphenol F co-treated with the compound] results in increased expression of TRMT1L mRNA (PMID 36041667)
- [bisphenol A co-treated with bisphenol F co-treated with the compound] results in increased expression of TRNAU1AP mRNA (PMID 36041667)
- [bisphenol A co-treated with bisphenol F co-treated with the compound] results in decreased expression of TRPC1 mRNA (PMID 36041667)
- [bisphenol A co-treated with bisphenol F co-treated with the compound] results in increased expression of TRPV6 mRNA (PMID 36041667)
- [bisphenol A co-treated with bisphenol F co-treated with the compound] results in increased expression of TSHZ2 mRNA (PMID 36041667)
- [bisphenol A co-treated with bisphenol F co-treated with the compound] results in decreased expression of TSPOAP1 mRNA (PMID 36041667)
- [bisphenol A co-treated with bisphenol F co-treated with the compound] results in decreased expression of TSTD1 mRNA (PMID 36041667)
- [bisphenol A co-treated with bisphenol F co-treated with the compound] results in decreased expression of TTC21A mRNA (PMID 36041667)
- [bisphenol A co-treated with bisphenol F co-treated with the compound] results in decreased expression of TTC38 mRNA (PMID 36041667)
- [bisphenol A co-treated with bisphenol F co-treated with the compound] results in decreased expression of TTC7B mRNA (PMID 36041667)
- [bisphenol A co-treated with bisphenol F co-treated with the compound] results in decreased expression of TTC9B mRNA (PMID 36041667)
- [bisphenol A co-treated with bisphenol F co-treated with the compound] results in increased expression of TTC9C mRNA (PMID 36041667)
- [bisphenol A co-treated with bisphenol F co-treated with the compound] results in increased expression of TTI1 mRNA (PMID 36041667)
- [bisphenol A co-treated with bisphenol F co-treated with the compound] results in decreased expression of TTYH3 mRNA (PMID 36041667)
- [bisphenol A co-treated with bisphenol F co-treated with the compound] results in decreased expression of TUBA1A mRNA (PMID 36041667)
- [bisphenol A co-treated with bisphenol F co-treated with the compound] results in decreased expression of TUBA4A mRNA (PMID 36041667)
- [bisphenol A co-treated with bisphenol F co-treated with the compound] results in decreased expression of TUBB1 mRNA (PMID 36041667)
- [bisphenol A co-treated with bisphenol F co-treated with the compound] results in decreased expression of TUBB2A mRNA (PMID 36041667)
- [bisphenol A co-treated with bisphenol F co-treated with the compound] results in increased expression of TUBB4B mRNA (PMID 36041667)
- [bisphenol A co-treated with bisphenol F co-treated with the compound] results in decreased expression of TWF2 mRNA (PMID 36041667)
- [bisphenol A co-treated with bisphenol F co-treated with the compound] results in increased expression of TXN2 mRNA (PMID 36041667)
- [bisphenol A co-treated with bisphenol F co-treated with the compound] results in decreased expression of TXNDC5 mRNA (PMID 36041667)
- [bisphenol A co-treated with bisphenol F co-treated with the compound] results in decreased expression of TXNL4A mRNA (PMID 36041667)
- [bisphenol A co-treated with bisphenol F co-treated with the compound] results in decreased expression of U2AF1 mRNA (PMID 36041667)
- [bisphenol A co-treated with bisphenol F co-treated with the compound] results in increased expression of UBA1 mRNA (PMID 36041667)
- [bisphenol A co-treated with bisphenol F co-treated with the compound] results in increased expression of UBALD1 mRNA (PMID 36041667)
- [bisphenol A co-treated with bisphenol F co-treated with the compound] results in decreased expression of UBAP2 mRNA (PMID 36041667)
- [bisphenol A co-treated with bisphenol F co-treated with the compound] results in decreased expression of UBE2Q2 mRNA (PMID 36041667)
- [bisphenol A co-treated with bisphenol F co-treated with the compound] results in increased expression of UBE2QL1 mRNA (PMID 36041667)
- [bisphenol A co-treated with bisphenol F co-treated with the compound] results in decreased expression of UBE2S mRNA (PMID 36041667)
- [bisphenol A co-treated with bisphenol F co-treated with the compound] results in increased expression of UBL3 mRNA (PMID 36041667)
- [bisphenol A co-treated with bisphenol F co-treated with the compound] results in decreased expression of UBTF mRNA (PMID 36041667)
- [bisphenol A co-treated with bisphenol F co-treated with the compound] results in decreased expression of UCHL3 mRNA (PMID 36041667)
- [bisphenol A co-treated with bisphenol F co-treated with the compound] results in increased expression of UFC1 mRNA (PMID 36041667)
- [bisphenol A co-treated with bisphenol F co-treated with the compound] results in decreased expression of UGT2B37 mRNA (PMID 36041667)
- [bisphenol A co-treated with bisphenol F co-treated with the compound] results in decreased expression of ULK1 mRNA (PMID 36041667)
- [bisphenol A co-treated with bisphenol F co-treated with the compound] results in decreased expression of UNC50 mRNA (PMID 36041667)
- [bisphenol A co-treated with bisphenol F co-treated with the compound] results in increased expression of UQCR10-PS1 mRNA (PMID 36041667)
- [bisphenol A co-treated with bisphenol F co-treated with the compound] results in decreased expression of UQCRB mRNA (PMID 36041667)
- [bisphenol A co-treated with bisphenol F co-treated with the compound] results in decreased expression of UQCRC1 mRNA (PMID 36041667)
- [bisphenol A co-treated with bisphenol F co-treated with the compound] results in increased expression of UQCRC2 mRNA (PMID 36041667)
- [bisphenol A co-treated with bisphenol F co-treated with the compound] results in increased expression of UQCRFS1 mRNA (PMID 36041667)
- [bisphenol A co-treated with bisphenol F co-treated with the compound] results in decreased expression of URGCP mRNA (PMID 36041667)
- [bisphenol A co-treated with bisphenol F co-treated with the compound] results in decreased expression of USP33 mRNA (PMID 36041667)
- [bisphenol A co-treated with bisphenol F co-treated with the compound] results in decreased expression of USP35 mRNA (PMID 36041667)
- [bisphenol A co-treated with bisphenol F co-treated with the compound] results in increased expression of USP5 mRNA (PMID 36041667)
- [bisphenol A co-treated with bisphenol F co-treated with the compound] results in increased expression of VAMP3 mRNA (PMID 36041667)
- [bisphenol A co-treated with bisphenol F co-treated with the compound] results in decreased expression of VARS2 mRNA (PMID 36041667)
- [bisphenol A co-treated with bisphenol F co-treated with the compound] results in increased expression of VDAC1 mRNA (PMID 36041667)
- [the compound co-treated with diethyl phthalate] results in increased expression of VEGFA mRNA (PMID 35900689)
- morin inhibits the reaction [[the compound co-treated with diethyl phthalate] results in increased expression of VEGFA mRNA] (PMID 35900689)
- [bisphenol A co-treated with bisphenol F co-treated with the compound] results in decreased expression of VEGFB mRNA (PMID 36041667)
- [bisphenol A co-treated with bisphenol F co-treated with the compound] results in decreased expression of VGF mRNA (PMID 36041667)
- [bisphenol A co-treated with bisphenol F co-treated with the compound] results in increased expression of VIPR2 mRNA (PMID 36041667)
- [bisphenol A co-treated with bisphenol F co-treated with the compound] results in decreased expression of VKORC1 mRNA (PMID 36041667)
- [bisphenol A co-treated with bisphenol F co-treated with the compound] results in decreased expression of VPS18 mRNA (PMID 36041667)
- [bisphenol A co-treated with bisphenol F co-treated with the compound] results in decreased expression of VPS26A mRNA (PMID 36041667)
- [bisphenol A co-treated with bisphenol F co-treated with the compound] results in decreased expression of VPS37B mRNA (PMID 36041667)
- [bisphenol A co-treated with bisphenol F co-treated with the compound] results in decreased expression of VPS37D mRNA (PMID 36041667)
- [bisphenol A co-treated with bisphenol F co-treated with the compound] results in increased expression of VPS39 mRNA (PMID 36041667)
- [bisphenol A co-treated with bisphenol F co-treated with the compound] results in decreased expression of VPS72 mRNA (PMID 36041667)
- [bisphenol A co-treated with bisphenol F co-treated with the compound] results in increased expression of VTA1 mRNA (PMID 36041667)
- [bisphenol A co-treated with bisphenol F co-treated with the compound] results in increased expression of VTI1A mRNA (PMID 36041667)
- [bisphenol A co-treated with bisphenol F co-treated with the compound] results in decreased expression of VTI1B mRNA (PMID 36041667)
- [bisphenol A co-treated with bisphenol F co-treated with the compound] results in increased expression of VWA5B2 mRNA (PMID 36041667)
- [bisphenol A co-treated with bisphenol F co-treated with the compound] results in increased expression of VWC2 mRNA (PMID 36041667)
- [bisphenol A co-treated with bisphenol F co-treated with the compound] results in increased expression of WARS1 mRNA (PMID 36041667)
- [bisphenol A co-treated with bisphenol F co-treated with the compound] results in decreased expression of WASF2 mRNA (PMID 36041667)
- [bisphenol A co-treated with bisphenol F co-treated with the compound] results in increased expression of WASHC5 mRNA (PMID 36041667)
- [bisphenol A co-treated with bisphenol F co-treated with the compound] results in decreased expression of WBP11 mRNA (PMID 36041667)
- [bisphenol A co-treated with bisphenol F co-treated with the compound] results in increased expression of WDFY2 mRNA (PMID 36041667)
- [bisphenol A co-treated with bisphenol F co-treated with the compound] results in increased expression of WDR24 mRNA (PMID 36041667)
- [bisphenol A co-treated with bisphenol F co-treated with the compound] results in decreased expression of WDR3 mRNA (PMID 36041667)
- [bisphenol A co-treated with bisphenol F co-treated with the compound] results in increased expression of WDR83 mRNA (PMID 36041667)
- [bisphenol A co-treated with bisphenol F co-treated with the compound] results in increased expression of WHRN mRNA (PMID 36041667)

Compound: bisphenol S (MeSH C543008)
